Pathway figure: GMI treatment alleviates inflammaging in diabetes-associated periodontitis through the activation of the Nrf2 pathway
Paper: Ganoderma Microsporum Immunomodulatory Protein Alleviates Inflammaging and Oxidative Stress in Diabetes-Associated Periodontitis via Nrf2 Signaling Activation: An In Vitro Study. Ni-Yu Su, et al. Antioxidants (Basel). 2024 Jul;13(7). PMC11273761, F7
Possible Homo sapiens genes, matched automatically to the figure's text: HGF, IL6, SOS1, ASPRV1, GABPA, NFE2L2, IRF6, AGER, MOK, TLR1, TLR2, TLR3, TLR4, TLR5, TLR6, TLR7, TLR8, TLR9, TLR10, HMOX1, NFKB1, CXCL8, CDKN2A, H3P10, RELA, SYT1, GORASP1, WNK1

Caption: GMI treatment alleviates inflammaging in diabetes-associated periodontitis through the activation of the Nrf2 pathway. (A) Both periodontitis and diabetes stimuli result in cellular senescence and the development of SASP in HGFs. These lead to hindered wound healing and persistent inflammation of the periodontal tissue. Conversely, GMI treatment can inhibit HGFs from undergoing cell senescence by activating the Nrf2 signaling pathway. GMI decreases SASP, improves wound healing, and ultimately alleviates diabetic periodontitis. (B) The diagram illustrates that GMI treatment increases the expressions of Nrf2 and HO-1 in cells, which subsequently inhibit the rise in ROS and NF-κB pathway. Surge of intracellular ROS and NF-κB activation are known to be induced by AGEs and LPS from P. gingivalis through RAGE and TLRs, respectively. Elevated ROS and active NF-κB lead to the expression of the senescence gene (e.g., p16) and pro-inflammatory cytokines (e.g., IL-6 and IL-8), resulting in elevated cellular senescence and SASP phenotype. These ultimately lead to inflammaging and impair the wound-healing capacity of HGFs. On the other hand, the addition of GMI subsequently inhibits the SASP of HGFs, reduce tissue inflammaging and restore wound-healing capacity in DP. This could be a promising new approach for alleviating periodontitis associated with diabetes. HGFs, human gingival fibroblasts; SASP, senescence-associated secretory phenotype; GMI, Ganoderma microsporum immunomodulatory protein; Nrf2, nuclear factor-erythroid 2 (NF-E2)-related factor 2; HO-1, heme oxygenase-1; AGEs, advanced glycation end-products; RAGE, receptor for advanced glycation end-products; LPS, lipopolysaccharide; TLRs, Toll-like receptors; ROS, reactive oxygen species; NF-κB, nuclear factor kappa B subunit 1; IL, interleukins. The three-dimensional structure of GMI is sourced from the RCSB Protein Data Bank (https://www.rcsb.org, accessed on 30 May 2024)
